MSC (musculin)
Homo sapiens, TRRUST v2

Content: regulatory links found by sentence-based text mining and checked by hand

Activated targets (6):
- CTLA4 (cytotoxic T-lymphocyte associated protein 4): PMID 19561533
- FOXP3 (forkhead box P3): PMID 19561533
- IFNG (interferon gamma): PMID 19561533
- IL10 (interleukin 10): PMID 19561533
- IL2RA (interleukin 2 receptor subunit alpha): PMID 19561533
- MMP2 (matrix metallopeptidase 2): PMID 18279606

Repressed targets (4):
- CDC25A (cell division cycle 25A): PMID 15213307
- CDC6 (cell division cycle 6): PMID 15213307
- LTA (lymphotoxin alpha): PMID 15052269
- MCM7 (minichromosome maintenance complex component 7): PMID 15213307

Targets, direction not stated (1):
- DKK1 (dickkopf Wnt signaling pathway inhibitor 1): PMID 19148141
